Curated chemical-gene interactions, Comparative Toxicogenomics Database
Organism: Cricetulus griseus

Effects on cell and tissue processes:
- the compound results in decreased cell cycle, in CHO Cells (PMID 10736189)

Compound: Nocodazole (MeSH D015739)
